One subsystem of Lesiczka2024 - Genome-scale metabolic model of Rickettsia helvetica (BioModels MODEL2404170002), a genome-scale metabolic model of Rickettsia helvetica: 7 reactions and 5 genes.
The model assigns no subsystems; reactions are grouped by the KEGG pathway of their KEGG reaction, so a group may be only a fragment of its pathway.

reaction | equation | compartment | EC | gene rule | PMID
4-aminobenzoate synthase | 4-amino-4-deoxychorismate → 4-Aminobenzoate + H+ + Pyruvate | cytosol | 4.1.3.38 | Ir9_Rh_01034 | -
Dihydrofolate synthase | ATP + Dihydropteroate + L-Glutamate → ADP + 7,8-Dihydrofolate + H+ + Phosphate | cytosol | 6.3.2.12, 6.3.2.17 | Ir9_Rh_01312 | -
Dihydrofolate reductase | 7,8-Dihydrofolate + H+ + NADPH ⇌ NADP+ + 5,6,7,8-Tetrahydrofolate | cytosol | 1.5.1.3 | Ir9_Rh_00570 | -
Dihydroneopterin triphosphate pyrophosphatase | 2-Amino-4-hydroxy-6-(erythro-1,2,3-trihydroxypropyl)dihydropteridine triphosphate + H2O → Dihydroneopterin monophosphate + H+ + Diphosphate | cytosol | 3.6.1.67 | Ir9_Rh_00116 or Ir9_Rh_00901 | -
Dihydroneopterin monophosphate dephosphorylase | Dihydroneopterin monophosphate + H2O → Dihydroneopterin + Phosphate | cytosol | 3.6.1.- | Ir9_Rh_00116 or Ir9_Rh_00901 | -
Folate reductase | Folate + NADPH + H+ → 7,8-Dihydrofolate + NADP+ | cytosol | 1.5.1.3 | Ir9_Rh_00570 | -
6-pyruvoyltetrahydropterin synthase | 2-Amino-4-hydroxy-6-(erythro-1,2,3-trihydroxypropyl)dihydropteridine triphosphate → 6-Pyruvoyl-5,6,7,8-tetrahydropterin + Inorganic triphosphate | cytosol | 4.2.3.12 | Ir9_Rh_01312 | -

Genes: Ir9_Rh_01034, Ir9_Rh_00570, Ir9_Rh_01312, Ir9_Rh_00116, Ir9_Rh_00901

Subsystem: Folate biosynthesis